Organism: Mus musculus

Ligands in cell-cell communication lists:
1. Tnfsf11 (Tumor necrosis factor ligand superfamily member 11): listed by Baccin 2020, Cain 2020, CellChatDB v2, CellTalkDB, LIANA mouse consensus, NicheNet v1, OmniPath ligrecextra, Skelly 2018, Yuzwa 2016; RANKL signalling; secreted signaling; KEGG: mmu04060; stimulation; Cytokine; both ligand; curators' verdict: correct; PMID 11733492, 22664871, 9520411, 12221720, 9568710, 14741739, 11239407
2. Tnfsf10 (Tumor necrosis factor ligand superfamily member 10): listed by Baccin 2020, Cain 2020, CellTalkDB, Ding 2016, LIANA mouse consensus, NicheNet v1, OmniPath ligrecextra, Skelly 2018; stimulation; Cytokine; membrane ligand; curators' verdict: not expressed; PMID 10770955, 9520411, 12221720, 11239407
3. Fn1 (Fibronectin): listed by Baccin 2020, Cain 2020, LIANA mouse consensus, NicheNet v1, OmniPath ligrecextra, Skelly 2018; predicted; ecm ligand; curators' verdict: correct; PMID 15799029
4. Tnfsf13 (Tumor necrosis factor ligand superfamily member 13): listed by Baccin 2020, Cain 2020, LIANA mouse consensus, NicheNet v1, Skelly 2018, Yuzwa 2016; predicted; Cytokine; both ligand; curators' verdict: not expressed; PMID 10706119
5. Vtn (Vitronectin): listed by Baccin 2020, Cain 2020, LIANA mouse consensus, NicheNet v1, OmniPath ligrecextra, Skelly 2018; predicted; ecm ligand; curators' verdict: incorrect; PMID 15799029
6. Vwf (von Willebrand factor): listed by Baccin 2020, Cain 2020, CellTalkDB, LIANA mouse consensus, NicheNet v1, Skelly 2018; predicted; ecm ligand; curators' verdict: correct; PMID 19758994, 15799029
7. Thbs1 (Thrombospondin-1): listed by Baccin 2020, Cain 2020, LIANA mouse consensus, NicheNet v1, Skelly 2018; predicted; ecm ligand; curators' verdict: correct; PMID 15799029
8. E9QPU1: listed by OmniPath ligrecextra; PMID 15799029
9. Egf (Pro-epidermal growth factor): listed by LIANA mouse consensus
10. Gpc3 (Glypican-3): listed by LIANA mouse consensus
11. Hapln1 (Hyaluronan and proteoglycan link protein 1): listed by LIANA mouse consensus
12. Ltf (Lactotransferrin): listed by LIANA mouse consensus
13. Q5F2A4: listed by OmniPath ligrecextra; PMID 10706119
14. Q80YQ1: listed by OmniPath ligrecextra; PMID 15799029
15. Slitrk1 (SLIT and NTRK-like protein 1): listed by LIANA mouse consensus

Receptor: Tnfrsf11b
Protein name: Tumor necrosis factor receptor superfamily member 11B